Organism: Corynebacterium kroppenstedtii (strain DSM 44385 / JCM 11950 / CIP 105744 / CCUG 35717)

Sub-pathway: CTP from UDP
Step 2 of 2: CTP synthase, gene pyrG (ckrop_0855), UniProt C4LIF4, EC 6.3.4.2
  UTP + L-glutamine + ATP + H2O = CTP + L-glutamate + ADP + phosphate + 2 H(+) [RHEA:26426]
  L-glutamine + H2O = L-glutamate + NH4(+) [RHEA:15889]
  UTP + NH4(+) + ATP = CTP + ADP + phosphate + 2 H(+) [RHEA:16597]
  Regulation: Allosterically activated by GTP, when glutamine is the substrate; GTP has no effect on the reaction when ammonia is the substrate. The allosteric effector GTP functions by stabilizing the protein conformation that binds the tetrahedral intermediate(s) formed during glutamine hydrolysis. Inhibited by the product CTP, via allosteric rather than competitive inhibition.
  Evidence for the pathway: by sequence model

Pathway: CTP biosynthesis via de novo pathway (pyrimidine metabolism) in Corynebacterium kroppenstedtii (strain DSM 44385 / JCM 11950 / CIP 105744 / CCUG 35717).
